Hydralazine polistirex (USAN)
KEGG drug D04458

[Efficacy]
Antihypertensive

[Targets]
AOC3

[Metabolism]
Enzyme: NAT

[Interactions]
CYP inhibition: CYP2D6

[Class]
Cardiovascular agent
DG03231  Antihypertensive
DG02046  Hydrazinophthalazine derivative
Metabolizing enzyme substrate
DG02928  NAT substrate
Metabolizing enzyme inhibitor
DG01645  CYP2D6 inhibitor

[Classification]
Anatomical Therapeutic Chemical (ATC) classification > C CARDIOVASCULAR SYSTEM > C02 ANTIHYPERTENSIVES > C02D ARTERIOLAR SMOOTH MUSCLE, AGENTS ACTING ON > C02DB Hydrazinophthalazine derivatives > C02DB02 Hydralazine
Drug groups > Cardiovascular agent > DG03231  Antihypertensive > DG00261  Hydralazine
Drug groups > Cardiovascular agent > DG02046  Hydrazinophthalazine derivative > DG00261  Hydralazine
Drug groups > Metabolizing enzyme substrate > DG02928  NAT substrate > DG00261  Hydralazine
Drug groups > Metabolizing enzyme inhibitor > DG01645  CYP2D6 inhibitor > DG00261  Hydralazine
Target-based classification of drugs > Enzymes > Oxidoreductases (EC1) > Amine oxidases > AOC3
Drug metabolizing enzymes and transporters [br08309.html] > Drug metabolizing enzymes

[Comment]
Hydrazinophthalazine derivative
ATC code: C02DB02
Chemical structure group: DG00261
Product (DG00261): D01302<JP/US>

[Cross-references]
PubChem: 47206322
